L-isoleucine biosynthesis in Haloquadratum walsbyi (strain DSM 16790 / HBSQ001)

Class: Amino-acid biosynthesis

Sub-pathway: L-isoleucine from 2-oxobutanoate
Step 2 of 4: Ketol-acid reductoisomerase (NADP(+)), gene ilvC (HQ_2704A), UniProt Q18GT4, EC 1.1.1.86
  (2R)-2,3-dihydroxy-3-methylbutanoate + NADP(+) = (2S)-2-acetolactate + NADPH + H(+) [RHEA:22068]
  (2R,3R)-2,3-dihydroxy-3-methylpentanoate + NADP(+) = (S)-2-ethyl-2-hydroxy-3-oxobutanoate + NADPH + H(+) [RHEA:13493]
  Cofactors: Mg(2+)
  Function: Involved in the biosynthesis of branched-chain amino acids (BCAA). Catalyzes an alkyl-migration followed by a ketol-acid reduction of (S)-2-acetolactate (S2AL) to yield (R)-2,3-dihydroxy-isovalerate. In the isomerase reaction, S2AL is rearranged via a Mg-dependent methyl migration to produce 3-hydroxy-3-methyl-2-ketobutyrate (HMKB). In the reductase reaction, this 2-ketoacid undergoes a metal-dependent reduction by NADPH to yield (R)-2,3-dihydroxy-isovalerate.
  Evidence for the pathway: by sequence model
